# DYRK2
Type: protein
Organism: Homo sapiens
Identifier: Q92630
Protein name: Dual specificity tyrosine-phosphorylation-regulated kinase 2

Curated causal relations that act on it:
ATM (Serine-protein kinase ATM) stabilizes DYRK2 by phosphorylation at Thr106 (NKRTVLTtQPNGLTT), Ser442 (IELLGMPsQKLLDAS).
  Evidence (PMID 19965871; Phosphosites were derived from Figure 3): ATM augments nuclear stabilization of DYRK2 by inhibiting MDM2 in the apoptotic response to DNA damage Upon exposure to genotoxic stress, ATM phosphorylates DYRK2 at Thr-33 and Ser-369, which enables DYRK2 to escape from degradation by dissociation from MDM2 and to induce the kinase activity toward p53 at Ser-46 in the nucleus.

CDC25A (M-phase inducer phosphatase 1) down-regulates the activity of DYRK2 by dephosphorylation.
  Evidence (PMID 34363019; Homo sapiens): Finally, DYRK2 is dephosphorylated by CDC25A, suggesting a feedback regulatory loop. Notably, the co-expression of CDC25A inhibited the DYRK2 pro-apoptotic effect (Fig. 6D), concurring with a possible inhibitory role on DYRK2 activity and further suggesting that the effect of DYRK2 was dependent on CDC25A.

MDM2 (E3 ubiquitin-protein ligase Mdm2) destabilizes DYRK2 by ubiquitination.
  Evidence (PMID 19965871): Under normal conditions, nuclear and not cytoplasmic DYRK2 is ubiquitinated by MDM2, resulting in its constitutive degradation. Upon exposure to genotoxic stress, ATM phosphorylates DYRK2 at Thr-33 and Ser-369, which enables DYRK2 to escape from degradation by dissociation from MDM2 and to induce the kinase activity toward p53 at Ser-46 in the nucleus.